Pathway: glycolysis
Organism: Streptococcus pyogenes serotype M12 (strain MGAS2096)

Class: Carbohydrate degradation

Sub-pathway: D-glyceraldehyde 3-phosphate and glycerone phosphate from D-glucose
Step 2 of 4: Glucose-6-phosphate isomerase, gene pgi (MGAS2096_Spy0198), UniProt Q1JDQ8, EC 5.3.1.9
  alpha-D-glucose 6-phosphate = beta-D-fructose 6-phosphate [RHEA:11816]
  Location: Cytoplasm
  Evidence for the pathway: by sequence model
Step 3 of 4: ATP-dependent 6-phosphofructokinase, gene pfkA (MGAS2096_Spy1049), UniProt Q1JBF7, EC 2.7.1.11
  beta-D-fructose 6-phosphate + ATP = beta-D-fructose 1,6-bisphosphate + ADP + H(+) [RHEA:16109]
  Cofactors: Mg(2+)
  Regulation: Allosterically activated by ADP and other diphosphonucleosides, and allosterically inhibited by phosphoenolpyruvate.
  Location: Cytoplasm
  Function: Catalyzes the phosphorylation of D-fructose 6-phosphate to fructose 1,6-bisphosphate by ATP, the first committing step of glycolysis.
  Evidence for the pathway: by sequence model

Sub-pathway: D-glyceraldehyde 3-phosphate from glycerone phosphate
Step 1 of 1: Triosephosphate isomerase, gene tpiA (MGAS2096_Spy0521), UniProt Q1JCT5, EC 5.3.1.1
  D-glyceraldehyde 3-phosphate = dihydroxyacetone phosphate [RHEA:18585]
  Location: Cytoplasm
  Evidence for the pathway: by sequence model

Sub-pathway: pyruvate from D-glyceraldehyde 3-phosphate
Step 2 of 5: Phosphoglycerate kinase, gene pgk (MGAS2096_Spy1625), UniProt Q1J9Y4, EC 2.7.2.3
  (2R)-3-phosphoglycerate + ATP = (2R)-3-phospho-glyceroyl phosphate + ADP [RHEA:14801]
  Location: Cytoplasm
  Evidence for the pathway: by sequence model
Step 3 of 5: 2,3-bisphosphoglycerate-dependent phosphoglycerate mutase, gene gpmA (MGAS2096_Spy1236), UniProt Q1JAX0, EC 5.4.2.11
  (2R)-2-phosphoglycerate = (2R)-3-phosphoglycerate [RHEA:15901]
  Evidence for the pathway: by sequence model
Step 4 of 5: Enolase, gene eno (MGAS2096_Spy0618), UniProt Q1JCN8, EC 4.2.1.11
  (2R)-2-phosphoglycerate = phosphoenolpyruvate + H2O [RHEA:10164]
  Cofactors: Mg(2+)
  Location: Cytoplasm. Secreted. Cell surface
  Function: Catalyzes the reversible conversion of 2-phosphoglycerate (2-PG) into phosphoenolpyruvate (PEP). It is essential for the degradation of carbohydrates via glycolysis.
  Evidence for the pathway: by sequence model
